acetylcholine aectylhydrolase
KEGG reaction R01026

Equation:
Acetylcholine + H2O <=> Choline + Acetate

Compounds:
* H2O (C00001, H2O)
* Acetate (C00033, C2H4O2)
* Choline (C00114, C5H14NO)
* Acetylcholine (C01996, C7H16NO2)

Substrate-product pairs:
* Acetate / Acetylcholine (RC00020)
* Choline / Acetylcholine (RC00041)

Pathways:
* Glycerophospholipid metabolism (map00564)

Enzymes:
* acetylcholinesterase (EC 3.1.1.7)
* cholinesterase (EC 3.1.1.8)

Orthologs:
* acetylcholinesterase (ACHE, K01049): human ACHE

Cross-references:
* RHEA: 17564
